EC 1.14.14.130: laurate 7-monooxygenase

Other names: CYP703A2
Class: Oxidoreductases (EC 1.-.-.-) > Acting on paired donors, with incorporation or reduction of molecular oxygen. The oxygen incorporated need not be derived from O2 (EC 1.14.-.-) > With reduced flavin or flavoprotein as one donor, and incorporation of one atom of oxygen (EC 1.14.14.-)
Reaction catalysed:
- dodecanoate + reduced [NADPH--hemoprotein reductase] + O2 = 7-hydroxydodecanoate + oxidized [NADPH--hemoprotein reductase] + H2O + H(+)
Rhea reactions: dodecanoate + reduced [NADPH--hemoprotein reductase] + O2 = 7-hydroxydodecanoate + oxidized [NADPH--hemoprotein reductase] + H2O + H(+) (RHEA:45084)
Comments:
- A cytochrome P450 (heme-thiolate) protein found in plants.
- The enzyme is involved in the synthesis of sporopollenin - a complex polymer found at the outer layer of spores and pollen.
- It can also act on decanoate (C10), myristate (C14), and palmitate (C16) with lower activity.
- The enzyme also produces a small amount of products that are hydroxylated at neighboring positions (C-6, C-8 and C-9).
- Formerly EC 1.14.13.206.
Cofactors recorded on its proteins: heme (4), FAD (1), FMN (1)

Swiss-Prot proteins (4 in 4 organisms):
- Arabidopsis thaliana (Mouse-ear cress): CYP703A2 (Q9LNJ4)
- Exserohilum turcicum (strain 28A) (Northern leaf blight fungus) (Setosphaeria turcica): CYP505U2 (R0IGL9)
- Homo sapiens (Human): CYP4Z1 (Q86W10)
- Oryza sativa subsp. japonica (Rice): CYP703A3 (Q7EZR4)
